Regulon: ModE2 regulon
Species: Desulfohalobium retbaense DSM 5692
Database: RegPrecise 3
Biological process: Molybdopterin biosynthesis; Molybdenum homeostasis
Effector: Molybdenum
Regulator family: ModE
Regulator locus tag: Dret_2172
Regulog: ModE2 - Desulfovibrionales
Regulator type: Transcription factor
Regulation mode: repressor
Size: 8 genes in 3 operons
Method: comparative genomics reconstruction; positions are relative to the first gene's start codon

Regulated operons:
- Dret_0225-Dret_0226-Dret_0227. Site: GTTATGTTTTATGAGGCATAAC at -10 (score 5). Genes: Dret_0225: hypothetical protein; Dret_0226: formate dehydrogenase, alpha subunit; Dret_0227: formate dehydrogenase, beta subunit.
- wtpA-wtpB-wtpC. Site: TATATGTCTTTTTTAGCAAAGG at -32 (score 4.4). Genes: wtpA (Dret_0525): ABC-type tungstate/molybdate transport system, periplasmic component; wtpB (Dret_0526): ABC-type tungstate/molybdate transport system, permease protein; wtpC (Dret_0527): ABC-type tungstate/molybdate transport system, ATP-binding component.
- Dret_1807-Dret_1808. Site: GCTATGCAAAAAATCACATAAG at -166 (score 4.6). Genes: Dret_1807: molybdopterin binding domain protein; Dret_1808: aldehyde oxidase and xanthine dehydrogenase molybdopterin binding.
